Hydroxyindoleacetic Acid
Caenorhabditis elegans, Comparative Toxicogenomics Database, MeSH D006897

Interactions in context:
- AMX-2 gene mutant form inhibits the reaction [GRK-2 gene mutant form results in increased abundance of Hydroxyindoleacetic Acid] (PMID 28213524)
- GRK-2 gene mutant form results in increased abundance of Hydroxyindoleacetic Acid (PMID 28213524)
- SER-1 gene mutant form results in decreased susceptibility to Hydroxyindoleacetic Acid (PMID 28213524)

Effects on cell and tissue processes:
- GOA-1 gene mutant form inhibits the reaction [Hydroxyindoleacetic Acid results in decreased positive regulation of oviposition], in Neurons (PMID 28213524)
- Hydroxyindoleacetic Acid results in decreased positive regulation of oviposition, in Neurons (PMID 28213524)
- SER-1 gene mutant form inhibits the reaction [Hydroxyindoleacetic Acid results in decreased positive regulation of oviposition], in Neurons (PMID 28213524)
